Azithromycin
Danio rerio, Comparative Toxicogenomics Database, MeSH D017963

Azithromycin results in decreased expression of mRNA:
- cnfn, col10a1a, col5a2b, mtmr12, paox, pomca (PMID 37100089)
- aoc1, chia.3 (PMID 32454074)

Azithromycin results in increased expression of mRNA:
- fosab, g6pc1a.1, igfbp1b, man2b2 (PMID 32454074)
- ghsra, ghsrb, her4.3, itln3 (PMID 37100089)

Azithromycin metabolite results in decreased expression of mRNA:
- cnfn, col10a1a, col5a2b, mtmr12, pomca (PMID 37100089)

Azithromycin metabolite results in increased expression of mRNA:
- ghsra, ghsrb, her4.3, itln3, paox (PMID 37100089)

Azithromycin binds to protein:
- ghsrb (PMID 37100089)

Azithromycin metabolite binds to protein:
- ghsrb (PMID 37100089)

Effects on cell and tissue processes:
- Azithromycin results in increased lipid droplet formation, in Liver (PMID 32454074)
